EC 4.8.1.1: L-piperazate synthase

Reaction catalysed:
- N(5)-hydroxy-L-ornithine = (3S)-1,2-diazinane-3-carboxylate + H2O + H(+)
Comments:
- Contains a heme b cofactor.
- The enzyme, characterized from the bacterium Kutzneria sp. 744, is one of very few enzymes known to result in the formation of an N-N bond.
- (3S)-1,2-diazinane-3-carboxylate (piperazate) is known to be incorporated into assorted secondary products that are produced by nonribosomal peptide synthetase or nonribosomal peptide synthetase/polyketide synthase hybrid pathways, such as the kutznerides, padanamides, himastatins, and sanglifehrins.
Class: Lyases (EC 4.-.-.-) > Nitrogen-oxygen lyases (EC 4.8.-.-) > Hydro-lyases (EC 4.8.1.-)
Rhea reactions: N(5)-hydroxy-L-ornithine = (3S)-1,2-diazinane-3-carboxylate + H2O + H(+) (RHEA:68568)
